Pathway figure: The inner logic of the TOL regulatory network
Paper: The logic layout of the TOL network of Pseudomonas putida pWW0 plasmid stems from a metabolic amplifier motif (MAM) that optimizes biodegradation of m-xylene. Rafael Silva-Rocha, et al. BMC Syst Biol. 2011;5:191-191. PMC3253710, F8

Caption: The inner logic of the TOL regulatory network. (a) Layout of a canonical type I coherent Feed Forward Loop (FFL). In such a motif, a master regulator × activates expression of a target Z both directly and indirectly. Indirect regulation takes through activation of a second transcriptional factor Y which in turn has Z as a target as well. SX and SY are the signals which trigger the activity of × and Y, respectively. The ara operon is shown as an example of this type of FFL, as its expression depends on the interplay between the CRP and AraC regulators, cAMP and arabinose being the SX and SY inducers respectively. (b) Metabolic Amplifier Motif (MAM) found in the TOL network. Compared to the type-I FFL motif, the indirect regulation of Z through the X→Y node remains, but the direct interaction X→Y makes a detour that involves a metabolic (rather than regulatory) action. Specifically, the master regulator × now activates the production of an enzyme (or a metabolic pathway) W, which converts the signal SX into SY. In the TOL system, × and Y are represented by XylR and XylS, while m-xylene (SX) is converted to 3 MBz (SY) by the action of the upper pathway.
